JARID2 (jumonji, AT rich interactive domain 2)
Signalling relations curated in SPIKE. Organism: Homo sapiens.

- Upstream: MIR155 inhibits (-) JARID2. Luciferase activity assay [Bolisetty 2009, PMID 19759154]
- Downstream: JARID2 activates (+) the regulation of CCND1 by EHMT1 by physical interaction, acting on EHMT1 [Shirato 2009, PMID 19010785]